Reaction: (S)-2-(Hydroxymethyl)glutarate <=> 2-Methyleneglutarate + H2O
KEGG reaction R07986

[Equation]
(S)-2-(Hydroxymethyl)glutarate <=> 2-Methyleneglutarate + H2O

[Compounds]
H2O (C00001, H2O)
2-Methyleneglutarate (C02930, C6H8O4)
(S)-2-(Hydroxymethyl)glutarate (C16390, C6H10O5)

[Substrate-product pairs]
2-Methyleneglutarate / (S)-2-(Hydroxymethyl)glutarate (RC01917)

[Pathways]
Nicotinate and nicotinamide metabolism (map00760)
Microbial metabolism in diverse environments (map01120)

[Comment]
enzyme not yet characterized

[Cross-references]
RHEA: 27585

[References]
Alhapel A et al. Molecular and functional analysis of nicotinate catabolism in Eubacterium barkeri. Proc Natl Acad Sci U S A 103:12341-6 (2006) PMID:16894175
